Saccharopine dehydrogenase [NADP+, L-glutamate-forming] (LYS9, YNR050C, UniProt P38999); also called Saccharopine reductase

Organism: Saccharomyces cerevisiae S288C
EC: 1.5.1.10
General function: Involved in binding
Specific function: N(6)-(L-1,3-dicarboxypropyl)-L-lysine + NADP(+) + H(2)O = L-glutamate + L-2-aminoadipate 6-semialdehyde + NADPH

Reactions
Allysine + NADPH + L-Glutamic acid + hydron => water + NADP + Saccharopine
L-Allysine + L-Glutamic acid + NADPH + hydron <=> NADP + water + Saccharopine

Pathways
lysine metabolism (PW002420); Lysine biosynthesis (ec00300); Lysine degradation (ec00310)

Metabolites
Saccharopine; L-Glutamic acid; Allysine; NADPH; NADP; L-Allysine; hydron; water

References
PMID 9169873, PMID 8935650, PMID 14562106, PMID 15899842